Agk (MGI:MGI:1917173)
GO-CAM causal activity model. Organism: Mus musculus.

Annotated activities:
- Agk has ceramide kinase activity [direct assay: PMID 15252046]
- Agk has lipid kinase activity [direct assay: PMID 15252046]
- Agk acts causally upstream of or within ceramide biosynthetic process [direct assay: PMID 15252046]
- Agk acts causally upstream of or within lipid phosphorylation [direct assay: PMID 15252046]
Other statements:
- Agk (located in membrane) [direct assay: PMID 15252046]
- Agk (located in mitochondrion) [high throughput direct assay: PMID 18614015]